Sevoflurane (part 2 of 2)
Rattus norvegicus, Comparative Toxicogenomics Database, MeSH D000077149

- Dietary Fats promotes the reaction [Sevoflurane results in increased expression of TNF protein] (PMID 35174938)
- WDR48 protein affects the reaction [Sevoflurane results in increased expression of TNF mRNA] (PMID 36047109)
- WDR48 protein affects the reaction [Sevoflurane results in increased expression of TNF protein] (PMID 36047109)
- Sevoflurane inhibits the reaction [Monocrotaline results in increased expression of TRAF6 protein] (PMID 39127353)
- Dexmedetomidine inhibits the reaction [Sevoflurane results in decreased expression of ULK1 mRNA] (PMID 34590382)

Effects on cell and tissue processes:
- Dexmedetomidine inhibits the reaction [Sevoflurane results in increased apoptotic process], in Hippocampus (PMID 34590382)
- MIR204 mRNA affects the reaction [Sevoflurane results in increased apoptotic process], in Cerebral Cortex, Neurons (PMID 36177783)
- Sevoflurane results in decreased apoptotic process, in Brain (PMID 20137656)
- Sevoflurane results in decreased apoptotic process, in Hippocampus (PMID 16827187)
- Sevoflurane results in increased apoptotic process, in Hippocampus, Neurons, Cells, Cultured (PMID 35110470)
- Sevoflurane results in increased apoptotic process, in Hippocampus (PMID 34590382, 36047109)
- Sevoflurane results in increased apoptotic process, in Cerebral Cortex, Neurons (PMID 36177783)
- [Sevoflurane results in increased apoptotic process] which results in increased cleavage of CASP1 protein, in Hippocampus (PMID 36047109)
- [Sevoflurane results in increased apoptotic process] which results in increased cleavage of CASP3 protein, in Hippocampus (PMID 36047109)
- VCAM1 protein affects the reaction [MIR204 mRNA affects the reaction [Sevoflurane results in increased apoptotic process]], in Cerebral Cortex, Neurons (PMID 36177783)
- WDR48 protein affects the reaction [Sevoflurane results in increased apoptotic process], in Hippocampus (PMID 36047109)
- WDR48 protein affects the reaction [[Sevoflurane results in increased apoptotic process] which results in increased cleavage of CASP1 protein], in Hippocampus (PMID 36047109)
- WDR48 protein affects the reaction [[Sevoflurane results in increased apoptotic process] which results in increased cleavage of CASP3 protein], in Hippocampus (PMID 36047109)
- Sevoflurane inhibits the reaction [[[PDGFB protein binds to PDGFB protein] which affects ATP metabolic process] which results in decreased abundance of Adenosine Triphosphate], in Pulmonary Artery, Myocytes, Smooth Muscle, Cells, Cultured (PMID 39127353)
- TRAF6 protein inhibits the reaction [Sevoflurane inhibits the reaction [[[PDGFB protein binds to PDGFB protein] which affects ATP metabolic process] which results in decreased abundance of Adenosine Triphosphate]], in Pulmonary Artery, Myocytes, Smooth Muscle, Cells, Cultured (PMID 39127353)
- MIR204 mRNA affects the reaction [[Sevoflurane affects autophagosome organization] which results in increased autophagosome], in Cerebral Cortex, Autophagosomes (PMID 36177783)
- [Sevoflurane affects autophagosome organization] which results in increased autophagosome, in Cerebral Cortex, Autophagosomes (PMID 36177783)
- VCAM1 protein affects the reaction [MIR204 mRNA affects the reaction [[Sevoflurane affects autophagosome organization] which results in increased autophagosome]], in Cerebral Cortex, Autophagosomes (PMID 36177783)
- Sevoflurane affects autophagosome organization, in Cerebral Cortex (PMID 36177783)
- Sevoflurane inhibits the reaction [Glucose deficiency results in increased cell death], in Brain, Neurons, Cells, Cultured (PMID 12826966)
- Sevoflurane inhibits the reaction [Oxygen deficiency results in increased cell death], in Brain, Neurons, Cells, Cultured (PMID 12826966)
- Sevoflurane inhibits the reaction [[PDGFB protein binds to PDGFB protein] which results in increased cell population proliferation], in Pulmonary Artery, Myocytes, Smooth Muscle, Cells, Cultured (PMID 39127353)
- TRAF6 protein inhibits the reaction [Sevoflurane inhibits the reaction [[PDGFB protein binds to PDGFB protein] which results in increased cell population proliferation]], in Pulmonary Artery, Myocytes, Smooth Muscle, Cells, Cultured (PMID 39127353)
- Sevoflurane inhibits the reaction [[PDGFB protein binds to PDGFB protein] which results in increased cellular metabolic process], in Pulmonary Artery, Myocytes, Smooth Muscle, Cells, Cultured (PMID 39127353)
- Sevoflurane results in decreased cellular metabolic process, in Hippocampus, Neurons, Cells, Cultured (PMID 35110470)
- TRAF6 protein inhibits the reaction [Sevoflurane inhibits the reaction [[PDGFB protein binds to PDGFB protein] which results in increased cellular metabolic process]], in Pulmonary Artery, Myocytes, Smooth Muscle, Cells, Cultured (PMID 39127353)
- [Sevoflurane co-treated with Dietary Fats] affects cholesterol metabolic process, in Plasma (PMID 35174938)
- [[Sevoflurane co-treated with Dietary Fats] affects cholesterol metabolic process] which results in increased abundance of Cholesterol, in Plasma (PMID 35174938)
- 3-(1-azepanylsulfonyl)-N-(3-bromphenyl)benzamide inhibits the reaction [Sevoflurane results in decreased cognition], in Hippocampus (PMID 31713761)
- MIR190A inhibits the reaction [Sevoflurane affects cognition] (PMID 37041698)
- MIR204 mRNA affects the reaction [Sevoflurane affects cognition] (PMID 36177783)
- Sevoflurane affects cognition (PMID 36047109, 36177783, 37041698)
- Sevoflurane results in decreased cognition, in Hippocampus (PMID 31713761)
- Sevoflurane results in decreased cognition, in Hippocampus, Neurons (PMID 37494465)
- TBX2 protein affects the reaction [Sevoflurane results in decreased cognition], in Hippocampus, Neurons (PMID 37494465)
- VCAM1 protein affects the reaction [MIR204 mRNA affects the reaction [Sevoflurane affects cognition]] (PMID 36177783)
- WDR48 protein affects the reaction [Sevoflurane affects cognition] (PMID 36047109)
- Sevoflurane inhibits the reaction [Monocrotaline results in increased collagen fibril organization], in Heart Ventricles, Myocytes, Cardiac (PMID 39127353)
- Sevoflurane inhibits the reaction [Monocrotaline results in increased collagen fibril organization], in Pulmonary Artery (PMID 39127353)
- TRAF6 protein inhibits the reaction [Sevoflurane inhibits the reaction [Monocrotaline results in increased collagen fibril organization]], in Heart Ventricles, Myocytes, Cardiac (PMID 39127353)
- TRAF6 protein inhibits the reaction [Sevoflurane inhibits the reaction [Monocrotaline results in increased collagen fibril organization]], in Pulmonary Artery (PMID 39127353)
- 3-(3-chloro-4-hydroxyphenylamino)-4-(4-nitrophenyl)-1H-pyrrole-2,5-dione inhibits the reaction [Sevoflurane results in decreased dendrite arborization], in CA1 Region, Hippocampal, Pyramidal Cells, Dendrites (PMID 33548343)
- 3-(3-chloro-4-hydroxyphenylamino)-4-(4-nitrophenyl)-1H-pyrrole-2,5-dione inhibits the reaction [Sevoflurane results in decreased dendrite arborization], in CA3 Region, Hippocampal, Pyramidal Cells, Dendrites (PMID 33548343)
- 3-(3-chloro-4-hydroxyphenylamino)-4-(4-nitrophenyl)-1H-pyrrole-2,5-dione inhibits the reaction [Sevoflurane results in decreased dendrite arborization], in Dentate Gyrus, Pyramidal Cells, Dendrites (PMID 33548343)
- Roscovitine inhibits the reaction [Sevoflurane results in decreased dendrite arborization], in CA1 Region, Hippocampal, Pyramidal Cells, Dendrites (PMID 33548343)
- Roscovitine inhibits the reaction [Sevoflurane results in decreased dendrite arborization], in CA3 Region, Hippocampal, Pyramidal Cells, Dendrites (PMID 33548343)
- Roscovitine inhibits the reaction [Sevoflurane results in decreased dendrite arborization], in Dentate Gyrus, Pyramidal Cells, Dendrites (PMID 33548343)
- Sevoflurane results in decreased dendrite arborization, in CA1 Region, Hippocampal, Pyramidal Cells, Dendrites (PMID 33548343)
- Sevoflurane results in decreased dendrite arborization, in CA3 Region, Hippocampal, Pyramidal Cells, Dendrites (PMID 33548343)
- Sevoflurane results in decreased dendrite arborization, in Dentate Gyrus, Pyramidal Cells, Dendrites (PMID 33548343)
- 3-(3-chloro-4-hydroxyphenylamino)-4-(4-nitrophenyl)-1H-pyrrole-2,5-dione inhibits the reaction [Sevoflurane results in decreased dendritic spine morphogenesis], in CA1 Region, Hippocampal, Pyramidal Cells, Dendrites (PMID 33548343)
- 3-(3-chloro-4-hydroxyphenylamino)-4-(4-nitrophenyl)-1H-pyrrole-2,5-dione inhibits the reaction [Sevoflurane results in decreased dendritic spine morphogenesis], in CA3 Region, Hippocampal, Pyramidal Cells, Dendrites (PMID 33548343)
- 3-(3-chloro-4-hydroxyphenylamino)-4-(4-nitrophenyl)-1H-pyrrole-2,5-dione inhibits the reaction [Sevoflurane results in decreased dendritic spine morphogenesis], in Dentate Gyrus, Pyramidal Cells, Dendrites (PMID 33548343)
- Roscovitine inhibits the reaction [Sevoflurane results in decreased dendritic spine morphogenesis], in CA1 Region, Hippocampal, Pyramidal Cells, Dendrites (PMID 33548343)
- Roscovitine inhibits the reaction [Sevoflurane results in decreased dendritic spine morphogenesis], in CA3 Region, Hippocampal, Pyramidal Cells, Dendrites (PMID 33548343)
- Roscovitine inhibits the reaction [Sevoflurane results in decreased dendritic spine morphogenesis], in Dentate Gyrus, Pyramidal Cells, Dendrites (PMID 33548343)
- Sevoflurane results in decreased dendritic spine morphogenesis, in CA1 Region, Hippocampal, Pyramidal Cells, Dendrites (PMID 33548343)
- Sevoflurane results in decreased dendritic spine morphogenesis, in CA3 Region, Hippocampal, Pyramidal Cells, Dendrites (PMID 33548343)
- Sevoflurane results in decreased dendritic spine morphogenesis, in Dentate Gyrus, Pyramidal Cells, Dendrites (PMID 33548343)
- MIR190A inhibits the reaction [[Sevoflurane results in increased detection of oxidative stress] which results in decreased abundance of Glutathione], in Hippocampus (PMID 37041698)
- MIR190A inhibits the reaction [[Sevoflurane results in increased detection of oxidative stress] which results in increased abundance of Malondialdehyde], in Hippocampus (PMID 37041698)
- Sevoflurane results in increased detection of oxidative stress, in Hippocampus (PMID 37041698)
- [Sevoflurane results in increased detection of oxidative stress] which results in decreased abundance of Glutathione, in Hippocampus (PMID 37041698)
- [Sevoflurane results in increased detection of oxidative stress] which results in increased abundance of Malondialdehyde, in Hippocampus (PMID 37041698)
- Sevoflurane results in increased ferroptosis, in Hippocampus, Neurons (PMID 37494465)
- TBX2 protein promotes the reaction [Sevoflurane results in increased ferroptosis], in Hippocampus, Neurons (PMID 37494465)
- Sevoflurane results in increased hippocampal neuron apoptotic process, in Hippocampus, Neurons (PMID 37494465)
- TBX2 protein promotes the reaction [Sevoflurane results in increased hippocampal neuron apoptotic process], in Hippocampus, Neurons (PMID 37494465)
- Sevoflurane results in decreased hippocampus development, in Hippocampus (PMID 28890046)
- Dietary Fats promotes the reaction [Sevoflurane affects learning] (PMID 35174938)
- Sevoflurane affects learning (PMID 35174938)
- Sevoflurane results in decreased learning (PMID 30842370)
- 3-(1-azepanylsulfonyl)-N-(3-bromphenyl)benzamide inhibits the reaction [Sevoflurane results in decreased learning or memory], in Hippocampus (PMID 31713761)
- Sevoflurane results in decreased learning or memory, in Hippocampus (PMID 31713761)
- Sevoflurane inhibits the reaction [Lipopolysaccharides results in increased leukocyte chemotaxis involved in inflammatory response], in Lung (PMID 32147387)
- Sevoflurane results in increased leukocyte tethering or rolling, in Mesenteric Veins (PMID 9316965)
- Sevoflurane affects lipid oxidation, in Hippocampus (PMID 36047109)
- [Sevoflurane affects lipid oxidation] which results in increased abundance of Malondialdehyde, in Hippocampus (PMID 36047109)
- WDR48 protein affects the reaction [[Sevoflurane affects lipid oxidation] which results in increased abundance of Malondialdehyde], in Hippocampus (PMID 36047109)
- 3-(3-chloro-4-hydroxyphenylamino)-4-(4-nitrophenyl)-1H-pyrrole-2,5-dione inhibits the reaction [Sevoflurane results in decreased long-term synaptic potentiation], in Hippocampus (PMID 33548343)
- DPYSL2 protein affects the reaction [3-(3-chloro-4-hydroxyphenylamino)-4-(4-nitrophenyl)-1H-pyrrole-2,5-dione inhibits the reaction [Sevoflurane results in decreased long-term synaptic potentiation]], in Hippocampus (PMID 33548343)
- DPYSL2 protein affects the reaction [Roscovitine inhibits the reaction [Sevoflurane results in decreased long-term synaptic potentiation]], in Hippocampus (PMID 33548343)
- Roscovitine inhibits the reaction [Sevoflurane results in decreased long-term synaptic potentiation], in Hippocampus (PMID 33548343)
- Sevoflurane results in decreased long-term synaptic potentiation, in Hippocampus (PMID 33548343)
- [Isoniazid co-treated with Sevoflurane] results in increased membrane lipid catabolic process, in Plasma (PMID 19471772)
- Sevoflurane results in increased membrane lipid catabolic process, in Plasma (PMID 19471772)
- [Sevoflurane results in increased membrane lipid catabolic process] which results in increased abundance of Reactive Oxygen Species, in Hippocampus (PMID 37494465)
- 3-(3-chloro-4-hydroxyphenylamino)-4-(4-nitrophenyl)-1H-pyrrole-2,5-dione inhibits the reaction [Sevoflurane results in decreased memory] (PMID 33548343)
- Dexmedetomidine inhibits the reaction [Sevoflurane affects memory] (PMID 34590382)
- Dietary Fats promotes the reaction [Sevoflurane affects memory] (PMID 35174938)
- DPYSL2 protein affects the reaction [3-(3-chloro-4-hydroxyphenylamino)-4-(4-nitrophenyl)-1H-pyrrole-2,5-dione inhibits the reaction [Sevoflurane results in decreased memory]] (PMID 33548343)
- DPYSL2 protein affects the reaction [Roscovitine inhibits the reaction [Sevoflurane results in decreased memory]] (PMID 33548343)
- Roscovitine inhibits the reaction [Sevoflurane results in decreased memory] (PMID 33548343)
- Sevoflurane affects memory (PMID 34590382, 35174938)
- Sevoflurane results in decreased memory (PMID 30842370, 33548343)
- 3-(1-azepanylsulfonyl)-N-(3-bromphenyl)benzamide inhibits the reaction [Sevoflurane results in increased microglial cell activation], in Hippocampus, Microglia (PMID 31713761)
- Sevoflurane results in increased microglial cell activation, in Hippocampus, Microglia (PMID 31713761)
- Sevoflurane inhibits the reaction [Monocrotaline results in decreased mitochondrion organization], in Lung, Mitochondria (PMID 39127353)
- TRAF6 protein inhibits the reaction [Sevoflurane inhibits the reaction [Monocrotaline results in decreased mitochondrion organization]], in Lung, Mitochondria (PMID 39127353)
- MIR204 mRNA affects the reaction [Sevoflurane results in increased necrotic cell death], in CA1 Region, Hippocampal, Neurons (PMID 36177783)
- Sevoflurane results in increased necrotic cell death, in CA1 Region, Hippocampal, Neurons (PMID 36177783)
- VCAM1 protein affects the reaction [MIR204 mRNA affects the reaction [Sevoflurane results in increased necrotic cell death]], in CA1 Region, Hippocampal, Neurons (PMID 36177783)
- Nimodipine inhibits the reaction [Sevoflurane results in increased negative regulation of ATP biosynthetic process], in Hippocampus, Neurons, Cells, Cultured (PMID 33171207)
- Sevoflurane results in increased negative regulation of ATP biosynthetic process, in Hippocampus, Neurons, Cells, Cultured (PMID 33171207)
- Nimodipine inhibits the reaction [Sevoflurane results in increased negative regulation of cell population proliferation], in Hippocampus, Neurons, Cells, Cultured (PMID 33171207)
- Sevoflurane results in increased negative regulation of cell population proliferation, in Hippocampus, Neurons, Cells, Cultured (PMID 33171207)
- MIR34A mRNA promotes the reaction [Sevoflurane inhibits the reaction [Lipopolysaccharides results in increased negative regulation of systemic arterial blood pressure]], in Cardiovascular System (PMID 32147387)
- Sevoflurane inhibits the reaction [Lipopolysaccharides results in increased negative regulation of systemic arterial blood pressure], in Cardiovascular System (PMID 32147387)
- STAT1 inhibits the reaction [Sevoflurane inhibits the reaction [Lipopolysaccharides results in increased negative regulation of systemic arterial blood pressure]], in Cardiovascular System (PMID 32147387)
- Baclofen promotes the reaction [Sevoflurane results in increased negative regulation of transmission of nerve impulse], in CA1 Region, Hippocampal (PMID 9059206)
- Bicuculline inhibits the reaction [Sevoflurane results in increased negative regulation of transmission of nerve impulse], in CA1 Region, Hippocampal (PMID 9059206)
- Muscimol promotes the reaction [Sevoflurane results in increased negative regulation of transmission of nerve impulse], in CA1 Region, Hippocampal (PMID 9059206)
- phaclofen inhibits the reaction [Sevoflurane results in increased negative regulation of transmission of nerve impulse], in CA1 Region, Hippocampal (PMID 9059206)
- Sevoflurane results in increased negative regulation of transmission of nerve impulse, in CA1 Region, Hippocampal (PMID 9059206)
- Dietary Fats promotes the reaction [Sevoflurane results in increased neuron apoptotic process], in Neurons (PMID 35174938)
- Sevoflurane results in increased neuron apoptotic process, in Neurons (PMID 35174938)
- Dietary Fats promotes the reaction [Sevoflurane results in increased neuron death], in CA1 Region, Hippocampal (PMID 35174938)
- MIR204 mRNA affects the reaction [Sevoflurane results in increased neuron death], in CA1 Region, Hippocampal, Neurons (PMID 36177783)
- Sevoflurane results in increased neuron death, in CA1 Region, Hippocampal (PMID 35174938)
- Sevoflurane results in increased neuron death, in CA1 Region, Hippocampal, Neurons (PMID 36177783)
- VCAM1 protein affects the reaction [MIR204 mRNA affects the reaction [Sevoflurane results in increased neuron death]], in CA1 Region, Hippocampal, Neurons (PMID 36177783)
- 3-(2,4-dichloro-5-methoxyphenyl)-2-sulfanyl-4(3H)-quinazolinone inhibits the reaction [Glucose inhibits the reaction [Sevoflurane inhibits the reaction [Oxygen deficiency results in increased positive regulation of apoptotic DNA fragmentation]]], in Myocytes, Cardiac, Cells, Cultured (PMID 27684054)
- Glucose inhibits the reaction [Sevoflurane inhibits the reaction [Oxygen deficiency results in increased positive regulation of apoptotic DNA fragmentation]], in Myocytes, Cardiac, Cells, Cultured (PMID 27684054)
- Sevoflurane inhibits the reaction [Oxygen deficiency results in increased positive regulation of apoptotic DNA fragmentation], in Myocytes, Cardiac, Cells, Cultured (PMID 27684054)
- 3-(1-azepanylsulfonyl)-N-(3-bromphenyl)benzamide inhibits the reaction [Sevoflurane results in increased positive regulation of cytokine production involved in inflammatory response], in Hippocampus, Microglia (PMID 31713761)
- Sevoflurane results in increased positive regulation of cytokine production involved in inflammatory response, in Hippocampus, Microglia (PMID 31713761)
- Nimodipine inhibits the reaction [Sevoflurane results in increased positive regulation of cytolysis], in Hippocampus, Neurons, Cells, Cultured (PMID 33171207)
- Sevoflurane results in increased positive regulation of cytolysis, in Hippocampus, Neurons, Cells, Cultured (PMID 33171207)
- Nimodipine inhibits the reaction [Sevoflurane results in increased positive regulation of cytosolic calcium ion concentration], in Hippocampus, Neurons, Cells, Cultured (PMID 33171207)
- Sevoflurane results in increased positive regulation of cytosolic calcium ion concentration, in Hippocampus, Neurons, Cells, Cultured (PMID 33171207)
- PHLDA1 protein promotes the reaction [Sevoflurane results in increased positive regulation of hippocampal neuron apoptotic process], in Hippocampus (PMID 36155068)
- Sevoflurane results in increased positive regulation of hippocampal neuron apoptotic process, in Hippocampus (PMID 36155068)
- 3-(2,4-dichloro-5-methoxyphenyl)-2-sulfanyl-4(3H)-quinazolinone inhibits the reaction [Glucose inhibits the reaction [Sevoflurane inhibits the reaction [Oxygen deficiency results in increased positive regulation of mitochondrial fission]]], in Myocytes, Cardiac, Cells, Cultured (PMID 27684054)
- Glucose inhibits the reaction [Sevoflurane inhibits the reaction [Oxygen deficiency results in increased positive regulation of mitochondrial fission]], in Myocytes, Cardiac, Cells, Cultured (PMID 27684054)
- Sevoflurane inhibits the reaction [Oxygen deficiency results in increased positive regulation of mitochondrial fission], in Myocytes, Cardiac, Cells, Cultured (PMID 27684054)
- 3-(2,4-dichloro-5-methoxyphenyl)-2-sulfanyl-4(3H)-quinazolinone inhibits the reaction [Glucose inhibits the reaction [Sevoflurane inhibits the reaction [Oxygen deficiency results in increased positive regulation of mitochondrial membrane permeability]]], in Myocytes, Cardiac, Cells, Cultured (PMID 27684054)
- Glucose inhibits the reaction [Sevoflurane inhibits the reaction [Oxygen deficiency results in increased positive regulation of mitochondrial membrane permeability]], in Myocytes, Cardiac, Cells, Cultured (PMID 27684054)
- Nimodipine inhibits the reaction [Sevoflurane results in increased positive regulation of mitochondrial membrane permeability], in Hippocampus, Neurons, Cells, Cultured (PMID 33171207)
- Sevoflurane inhibits the reaction [Oxygen deficiency results in increased positive regulation of mitochondrial membrane permeability], in Myocytes, Cardiac, Cells, Cultured (PMID 27684054)
- Sevoflurane results in increased positive regulation of mitochondrial membrane permeability, in Hippocampus, Neurons, Cells, Cultured (PMID 33171207)
- 3-(2,4-dichloro-5-methoxyphenyl)-2-sulfanyl-4(3H)-quinazolinone inhibits the reaction [Glucose inhibits the reaction [Sevoflurane inhibits the reaction [Oxygen deficiency results in decreased positive regulation of mitochondrial membrane potential]]], in Myocytes, Cardiac, Cells, Cultured (PMID 27684054)
- Glucose inhibits the reaction [Sevoflurane inhibits the reaction [Oxygen deficiency results in decreased positive regulation of mitochondrial membrane potential]], in Myocytes, Cardiac, Cells, Cultured (PMID 27684054)
- Sevoflurane inhibits the reaction [Oxygen deficiency results in decreased positive regulation of mitochondrial membrane potential], in Myocytes, Cardiac, Cells, Cultured (PMID 27684054)
- 3-(2,4-dichloro-5-methoxyphenyl)-2-sulfanyl-4(3H)-quinazolinone inhibits the reaction [Glucose inhibits the reaction [Sevoflurane inhibits the reaction [Oxygen deficiency results in increased positive regulation of necrotic cell death]]], in Myocytes, Cardiac, Cells, Cultured (PMID 27684054)
- Glucose inhibits the reaction [Sevoflurane inhibits the reaction [Oxygen deficiency results in increased positive regulation of necrotic cell death]], in Myocytes, Cardiac, Cells, Cultured (PMID 27684054)
- Sevoflurane inhibits the reaction [Oxygen deficiency results in increased positive regulation of necrotic cell death], in Myocytes, Cardiac, Cells, Cultured (PMID 27684054)
- PHLDA1 protein promotes the reaction [Sevoflurane results in increased positive regulation of pyroptosis], in Hippocampus (PMID 36155068)
- Sevoflurane results in increased positive regulation of pyroptosis, in Hippocampus (PMID 36155068)
- Nimodipine inhibits the reaction [Sevoflurane results in increased positive regulation of reactive oxygen species biosynthetic process], in Hippocampus, Neurons, Cells, Cultured (PMID 33171207)
- Sevoflurane results in increased positive regulation of reactive oxygen species biosynthetic process, in Hippocampus, Neurons, Cells, Cultured (PMID 33171207)
- [Sevoflurane results in increased positive regulation of reactive oxygen species biosynthetic process] which results in increased abundance of Reactive Oxygen Species, in Hippocampus (PMID 37494465)
- TBX2 protein promotes the reaction [[Sevoflurane results in increased positive regulation of reactive oxygen species biosynthetic process] which results in increased abundance of Reactive Oxygen Species], in Hippocampus (PMID 37494465)
- Sevoflurane inhibits the reaction [[Monocrotaline affects protein import into nucleus] which results in increased import of RELA protein], in Lung (PMID 39127353)
- Sevoflurane inhibits the reaction [[[PDGFB protein binds to PDGFB protein] which affects protein import into nucleus] which results in increased import of RELA protein], in Pulmonary Artery, Myocytes, Smooth Muscle, Cells, Cultured (PMID 39127353)
- TRAF6 protein inhibits the reaction [Sevoflurane inhibits the reaction [[Monocrotaline affects protein import into nucleus] which results in increased import of RELA protein]], in Lung (PMID 39127353)
- TRAF6 protein inhibits the reaction [Sevoflurane inhibits the reaction [[[PDGFB protein binds to PDGFB protein] which affects protein import into nucleus] which results in increased import of RELA protein]], in Pulmonary Artery, Myocytes, Smooth Muscle, Cells, Cultured (PMID 39127353)
- Sevoflurane results in increased pyroptosis, in Hippocampus (PMID 36047109)
- [Sevoflurane results in increased pyroptosis] which results in increased cleavage of CASP1 protein, in Hippocampus (PMID 36047109)
- [Sevoflurane results in increased pyroptosis] which results in increased cleavage of CASP3 protein, in Hippocampus (PMID 36047109)
- WDR48 protein affects the reaction [Sevoflurane results in increased pyroptosis], in Hippocampus (PMID 36047109)
- WDR48 protein affects the reaction [[Sevoflurane results in increased pyroptosis] which results in increased cleavage of CASP1 protein], in Hippocampus (PMID 36047109)
- WDR48 protein affects the reaction [[Sevoflurane results in increased pyroptosis] which results in increased cleavage of CASP3 protein], in Hippocampus (PMID 36047109)
- Sevoflurane inhibits the reaction [CALCA protein modified form affects regulation of blood pressure], in Cardiovascular System (PMID 15297469)
- Sevoflurane affects regulation of dendritic spine maintenance, in Hippocampus (PMID 26424773)
- chelerythrine inhibits the reaction [Sevoflurane inhibits the reaction [Oxygen deficiency affects regulation of membrane potential]], in CA1 Region, Hippocampal, Neurons (PMID 17291693)
- Sevoflurane inhibits the reaction [Oxygen deficiency affects regulation of membrane potential], in CA1 Region, Hippocampal, Neurons (PMID 17291693)
- Sevoflurane affects regulation of synaptic plasticity, in Hippocampus (PMID 26424773)
- 3-(2,4-dichloro-5-methoxyphenyl)-2-sulfanyl-4(3H)-quinazolinone inhibits the reaction [[Glucose results in decreased response to anesthetic] which results in decreased susceptibility to Sevoflurane], in Myocytes, Cardiac, Cells, Cultured (PMID 27684054)
- [Glucose results in decreased response to anesthetic] which results in decreased susceptibility to Sevoflurane, in Myocytes, Cardiac, Cells, Cultured (PMID 27684054)
- MIR190A inhibits the reaction [Sevoflurane results in decreased superoxide dismutase activity], in Hippocampus (PMID 37041698)
- Sevoflurane results in decreased superoxide dismutase activity, in Hippocampus (PMID 36047109, 37041698)
- WDR48 protein affects the reaction [Sevoflurane results in decreased superoxide dismutase activity], in Hippocampus (PMID 36047109)
- [Sevoflurane co-treated with Dietary Fats] affects triglyceride metabolic process, in Plasma (PMID 35174938)
- [[Sevoflurane co-treated with Dietary Fats] affects triglyceride metabolic process] which results in increased abundance of Triglycerides, in Plasma (PMID 35174938)
- Sevoflurane inhibits the reaction [Guanosine 5'-O-(3-Thiotriphosphate) results in increased vasoconstriction], in Aorta (PMID 12960549)
- Sevoflurane inhibits the reaction [CALCA protein modified form results in increased vasodilation], in Cardiovascular System (PMID 15297469)
- Dexmedetomidine inhibits the reaction [Sevoflurane affects visual learning] (PMID 34590382)
- Sevoflurane affects visual learning (PMID 34590382)
- Sevoflurane inhibits the reaction [[PDGFB protein binds to PDGFB protein] which results in increased wound healing, spreading of cells], in Pulmonary Artery, Myocytes, Smooth Muscle, Cells, Cultured (PMID 39127353)
- TRAF6 protein inhibits the reaction [Sevoflurane inhibits the reaction [[PDGFB protein binds to PDGFB protein] which results in increased wound healing, spreading of cells]], in Pulmonary Artery, Myocytes, Smooth Muscle, Cells, Cultured (PMID 39127353)
